Pathway figure: Enzymes from Fungal and Plant Origin Required for Chemical Diversification of Insecticidal Loline Alkaloids in Grass-Epichloë Symbiota
Paper: Enzymes from Fungal and Plant Origin Required for Chemical Diversification of Insecticidal Loline Alkaloids in Grass-Epichloë Symbiota. Juan Pan, et al. PLoS One. 2014;9(12):e115590. PMC4274035, F8

Caption: Labeled arrows are for steps that contribute to diversity of the lolines. Presence or absence of functional copies of lolO, lolN, lolM, or lolP, or a plant acetyltransferase activity, determine which alkaloids accumulate in the symbiotic plant as the pathway end-products.
